Organism: Bacillus cereus (strain B4264)

Sub-pathway: menaquinol from 1,4-dihydroxy-2-naphthoate
Step 2 of 2: Demethylmenaquinone methyltransferase, gene menG (BCB4264_A1569), UniProt B7HHR7, EC 2.1.1.163
  a 2-demethylmenaquinol + S-adenosyl-L-methionine = a menaquinol + S-adenosyl-L-homocysteine + H(+) [RHEA:42640]
  Evidence for the pathway: by sequence model

Pathway: menaquinone biosynthesis (quinol/quinone metabolism) in Bacillus cereus (strain B4264).
